npm2b (ZFIN:ZDB-GENE-070410-125)
Organism: Danio rerio
Type: Gene Ontology causal activity model

Annotated activities:
- npm2b acts causally upstream of or within chordate embryonic development [PMID 25009208]